Pathway: L-serine biosynthesis
Organism: Escherichia coli O9:H4 (strain HS)

Class: Amino-acid biosynthesis

Sub-pathway: L-serine from 3-phospho-D-glycerate
Step 2 of 3: Phosphoserine aminotransferase, gene serC (EcHS_A1013), UniProt A7ZYL0, EC 2.6.1.52
  O-phospho-L-serine + 2-oxoglutarate = 3-phosphooxypyruvate + L-glutamate [RHEA:14329]
  4-(phosphooxy)-L-threonine + 2-oxoglutarate = (R)-3-hydroxy-2-oxo-4-phosphooxybutanoate + L-glutamate [RHEA:16573]
  Cofactors: pyridoxal 5'-phosphate
  Location: Cytoplasm
  Function: Catalyzes the reversible conversion of 3-phosphohydroxypyruvate to phosphoserine and of 3-hydroxy-2-oxo-4-phosphonooxybutanoate to phosphohydroxythreonine.
  Evidence for the pathway: by sequence model
